MNXR200674: reaction in the MetaNetX namespace

Reaction: a factor VIII (MNXM1566405) + H2O (WATER) = a factor VIIIa (MNXM7346)
Not balanced or not checked.
EC numbers: 3.4.21

The same reaction in each source database:
- MetaCyc RXN66-681: a factor VIII + H2O => a factor VIIIa
